Regulon: MalR regulon
Organism: Streptococcus sanguinis SK36
Source: RegPrecise 3
Regulator type: Transcription factor
Regulation mode: repressor
Size: 11 genes in 6 operons
Method: comparative genomics reconstruction; positions are relative to the first gene's start codon
Biological process: Maltose utilization; Maltodextrin utilization
Effector: Maltose
Regulator family: LacI
Regulator locus tag: SSA_2267
Regulog: MalR - Streptococcaceae

Regulated operons:
Operon malR-pulA2
  Site: AACAGAAAACGTTTGCGTTT at -204 (score 5.3)
  malR (SSA_2267): Maltose utilization transcriptional regulator MalR, LacI family
  pulA2 (SSA_2268): Pullulanase (EC 3.2.1.41)
Operon pulA
  Site: TACAGAAAACGTTTGCATAG at -58 (score 5.2)
  pulA (SSA_0453): Pullulanase (EC 3.2.1.41)
Operon amyA2
  Site: AGACGCAAACGATTGCGCCT at -58 (score 5.1)
  amyA2 (SSA_1024): Cytoplasmic alpha-amylase (EC 3.2.1.1)
Operon malM-malP
  Sites: AAACGCAAACGTTTTCTGTT at -251 (score 4.9); CGACGCAAACGTTTGCATTA at -64 (score 6)
  malM (SSA_2266): 4-alpha-glucanotransferase (amylomaltase) (EC 2.4.1.25)
  malP (SSA_2265): Maltodextrin phosphorylase (EC 2.4.1.1)
Operon ptsG-rgfB
  Sites: TCATGCAATCGTTTTCGTTG at -195 (score 5); ACATGCAAACGATTTCACAA at -56 (score 5.5)
  ptsG (SSA_1809): PTS system glucose-specific EIICBA component (EC 2.7.1.69)
  rgfB (SSA_1808): Exodeoxyribonuclease III (EC 3.1.11.2)
Operon malE-malF-malG
  Site: AATTGCAAACGGTTGCATAA at -56 (score 6)
  malE (SSA_1298): Maltose/maltodextrin ABC transporter, substrate-binding protein
  malF (SSA_1299): Maltose/maltodextrin ABC transporter, permease protein 1
  malG (SSA_1300): Maltose/maltodextrin ABC transporter, permease protein 2
